Relations of Homo sapiens AOC2 in KEGG, through Pathway Commons
The pairs below are inferred automatically from reactions and complexes. Any citations are for those, not for the pair itself.

AOC2 catalyses a step that follows the step catalysed by DDO; GMPR; GMPR2; KYAT3; NIT2; SUOX.
AOC2 catalyses a step that precedes the step catalysed by AKR1B1 [PMID 1537826, 4156831, 8255365, 8920635, 9653080, 9924972 and 8 more]; GLDC; GLO1; GPX6 [PMID 3619451, 3693360, 9639555, 17400359, 18936159, 19219623 and 1 more]; GRHPR.